Comparison of gene expression in peripheral blood cells stratified by the C8orf13-BLK variants rs2736340-rs13277113 heterozygote versus homozygote in SSc demonstrates alterations in B Cell Receptor Signaling Pathway (A) and NFKB Signaling Pathway (B)
Association of the C8orf13-BLK Region with Systemic Sclerosis in North-American and European Populations. Pravitt Gourh, et al. J Autoimmun. ;34(2):155. PMC2821978, F3

Comparison of gene expression in peripheral blood cells stratified by the C8orf13-BLK variants rs2736340-rs13277113 heterozygote versus homozygote in SSc demonstrates alterations in B Cell Receptor Signaling Pathway (A) and NFκB Signaling Pathway (B). Red represents upregulated genes. Green represents downregulated genes.
